Relations of Homo sapiens HHATL in Comparative Toxicogenomics Database, through Pathway Commons

HHATL is affected by benzo[a]pyrene [PMID 27901495]; diazinon [PMID 22964155]; doxorubicin [PMID 29803840, 30031762]; triclosan [PMID 29596926, 30510588]; valproic acid [PMID 25979313].